RHEA:48516: 1,2-didodecanoyl-3-O-[alpha-D-galactosyl-(1->6)-beta-D-galactosyl]-sn-glycerol + H2O = dodecanoyl-3-O-[alpha-D-galactosyl-(1->6)-beta-D-galactosyl]-sn-glycerol + dodecanoate + H(+)

Left side:
- 1,2-didodecanoyl-3-O-[alpha-D-galactosyl-(1->6)-beta-D-galactosyl]-sn-glycerol [3-[α-D-galactosyl-(1→6)-β-D-galactosyl]-1,2-didodecanoyl-sn-glycerol]: CHEBI:90337; formula C39H72O15, charge 0; SMILES CCCCCCCCCCCC(=O)OC[C@H](CO[C@@H]1O[C@H](CO[C@H]2O[C@H](CO)[C@H](O)[C@H](O)[C@H]2O)[C@H](O)[C@H](O)[C@H]1O)OC(=O)CCCCCCCCCCC
- H2O [water]: CHEBI:15377; formula H2O, charge 0; SMILES O
Right side:
- dodecanoyl-3-O-[alpha-D-galactosyl-(1->6)-beta-D-galactosyl]-sn-glycerol [3-[α-D-galactosyl-(1→6)-β-D-galactosyl]-monododecanoyl-sn-glycerol]: CHEBI:90359; formula C27H50O14, charge 0; SMILES [1*]OC[C@H](CO[C@@H]1O[C@H](CO[C@H]2O[C@H](CO)[C@H](O)[C@H](O)[C@H]2O)[C@H](O)[C@H](O)[C@H]1O)O[2*]
- dodecanoate: CHEBI:18262; formula C12H23O2, charge -1; SMILES CCCCCCCCCCCC(=O)[O-]
- H(+) [hydron]: CHEBI:15378; formula H, charge 1; SMILES [H+]
Reaction SMILES (left to right): CCCCCCCCCCCC(=O)OC[C@H](CO[C@@H]1O[C@H](CO[C@H]2O[C@H](CO)[C@H](O)[C@H](O)[C@H]2O)[C@H](O)[C@H](O)[C@H]1O)OC(=O)CCCCCCCCCCC.[H]O[H]>>[1*]OC[C@H](CO[C@@H]1O[C@H](CO[C@H]2O[C@H](CO)[C@H](O)[C@H](O)[C@H]2O)[C@H](O)[C@H](O)[C@H]1O)O[2*].CCCCCCCCCCCC(=O)[O-].[H+]
Status: approved, chemically balanced.
Specific form of: a 1,2-diacyl-3-O-[alpha-D-galactosyl-(1->6)-beta-D-galactosyl]-sn-glycerol + H2O = acyl-3-O-[alpha-D-galactosyl-(1->6)-beta-D-galactosyl]-sn-glycerol + a fatty acid + H(+) (RHEA:48372)

Enzymes curated in Swiss-Prot (7 proteins, 7 organisms):
- Cavia porcellus (Guinea pig): PNLIPRP2, Pancreatic lipase-related protein 2 (P81139; physiological direction left-to-right; experimental; PMID:17401110)
- Homo sapiens (Human): PNLIPRP2, Pancreatic lipase-related protein 2 (P54317; physiological direction left-to-right; experimental; PMID:17401110, PMID:18702514)
- Bos taurus (Bovine): PNLIPRP2, Pancreatic lipase-related protein 2 (A5PK46; physiological direction left-to-right; by similarity)
- Mus musculus (Mouse): Pnliprp2, Pancreatic lipase-related protein 2 (P17892; physiological direction left-to-right; by similarity)
- Myocastor coypus (Coypu) (Mus coypus): PNLIPRP2, Pancreatic lipase-related protein 2 (Q64424; physiological direction left-to-right; by similarity)
- Rattus norvegicus (Rat): Pnliprp2, Pancreatic lipase-related protein 2 (P54318; physiological direction left-to-right; by similarity)
- Sus scrofa (Pig): PNLIPRP2, Pancreatic lipase-related protein 2 (D7EZN2; physiological direction left-to-right; by similarity)

Literature: PMID:17401110
